Polycomb repressive complex 1, RING2-PCGF2-CBX2-PHC2 variant
Organism: Homo sapiens
Complex Portal accession: CPX-7522
Also called: Canonical PRC1 complex; cPRC1.2 complex; RING1B-PCGF2-CBX2-PHC2 complex

E3 ubiquitin-protein ligase that acts as a transcriptional repressor by mediating the monoubiquitination of Lys-119 of histone H2A, compacting chromatin, stalling RNA polymerase II and transcriptionally silencing genes critical for development. CBX2 stably binds to mitotic chromosomes, recruiting the canonical PRC1 components and this may be involved in chromosomal segregation and instability. CBX2 may recognize H3K27me3 in the chromatin but this may not be the main driver of its interaction with chromatin.

Properties: The RING2 and PCGF component associate through extensive contacts between partially hydrophilic surfaces of their RING fingers, forming a heterodimeric RING ubiquitin ligase. The Ub-like motif in RING2 binds the CBX protein. Ub-like motifs of PCGF2/4 proteins bind PHC family members. PRC1 aggregates may form in a cooperativity-driven, hierarchical manner, for example through heterodimerization of RING1-RING2. MBT domain (IPR004092) proteins are often found associated with these complexes.

Gene Ontology: chromatin (GO:0000785); heterochromatin formation (GO:0031507); PRC1 complex (GO:0035102); negative regulation of DNA-templated transcription (GO:0045892); histone ubiquitin ligase activity (H2A-K119 specific) (GO:0140862)

Components:
- PCGF2 (Polycomb group RING finger protein 2, UniProt P35227)
- CBX2 (Chromobox protein homolog 2, UniProt Q14781)
- PHC2 (Polyhomeotic-like protein 2, UniProt Q8IXK0)
- RNF2 (E3 ubiquitin-protein ligase RING2, UniProt Q99496)

EC: 2.3.2.27
Evidence: biological system reconstruction evidence based on inference from background scientific knowledge used in manual assertion (ECO:0005547)
References: PMID 22325352, PMID 28087428, PMID 34009336, PMID 34680880